adenosine nucleotides degradation I

Organisms with evidence: Homo sapiens, Escherichia coli str. K-12 substr. MG1655, Glycine max, Arabidopsis thaliana, Saccharomyces cerevisiae, Rattus norvegicus, Mus musculus
Source: MetaCyc

Reaction steps:
1. H+ + AMP + H2O => IMP + ammonium (EC 3.5.4.17, 3.5.4.6; AMP-DEAMINASE-RXN)
   enzyme: AMP deaminase [Homo sapiens], encoded by AMPD2 (Q01433); activated by ATP (allosteric)
   enzyme: AMP deaminase, gene not recorded; cofactors: ATP; inhibited by GTP
2. IMP + H2O + NAD+ <=> XMP + NADH + H+ (EC 1.1.1.205; IMP-DEHYDROG-RXN)
   enzyme: inosine-5'-monophosphate dehydrogenase [Homo sapiens], encoded by IMPDH1 (P20839); inhibited by mizoribine 5'-monophosphate (competitive)
   enzyme: inosine-5'-monophosphate dehydrogenase, gene not recorded
   enzyme: inosine 5'-monophosphate dehydrogenase [Escherichia coli], encoded by guaB (b2508); activated by K+, Cs+, ammonium, Rb+; inhibited by ATP, GMP (competitive), ribavirin-5'-monophosphate, ppGpp (competitive), 3-deaza-GMP, XMP (competitive); located in cytosol
   enzyme: IMP dehydrogenase, gene not recorded (protein IMP dehydrogenase monomer)
   enzyme: inosine-5'-monophosphate dehydrogenase [Homo sapiens], encoded by IMPDH2 (P12268)
   enzyme: inosine 5'-monophosphate dehydrogenase [Glycine max], encoded by IMPDH
3. XMP + H2O => xanthosine + phosphate (EC 3.1.3.5; XMPXAN-RXN)
   enzyme: XMP phosphohydrolase [Homo sapiens], encoded by NT5E (P21589)
   enzyme: XMP 5'-nucleotidase [Homo sapiens], encoded by NT5C2 (P49902)
4. xanthosine + H2O => D-ribofuranose + xanthine (EC 3.2.2.1; RXN0-363)
   enzyme: xanthosine nucleosidase [Escherichia coli], encoded by rihC (b0030); located in cytosol
   enzyme: xanthosine nucleosidase, gene not recorded (protein purine nucleosidase)
   enzyme: xanthosine nucleosidase [Arabidopsis thaliana], encoded by NSH1 (At2g36310); located in cytosol
5. IMP + H2O => inosine + phosphate (EC 3.1.3.99, 3.1.3.5; RXN-7607)
   enzyme: inosine-5'-phosphate phosphohydrolase [Escherichia coli], encoded by yrfG (b3399); cofactors: Mg2+; located in cytosol
   enzyme: IMP 5'-nucleotidase [Homo sapiens], encoded by NT5C2 (P49902); cofactors: Mg2+, Zn2+, Co2+; activated by GTP (allosteric), 2,3-diphospho-D-glycerate (allosteric), dATP (allosteric), ATP (allosteric); inhibited by phosphate
   enzyme: inosine-5'-phosphate nucleotidase, gene not recorded (protein 5'-nucleotidase); activated by Mg2+, Cu2+; inhibited by cyclic-GMP (competitive), adenosine (noncompetitive), cyclic-AMP (competitive), phosphate
   enzyme: IMP phosphatase [Escherichia coli], encoded by phoA (b0383); located in periplasm (sensu Gram-negative Bacteria)
   enzyme: inosine 5'-phosphate 5' nucleotidase [Saccharomyces cerevisiae], encoded by ISN1 (YOR155C); cofactors: Mg2+
   follows step 1
6. inosine + H2O => D-ribofuranose + hypoxanthine (EC 3.2.2.2; INOSINE-NUCLEOSIDASE-RXN)
   enzyme: inosine nucleosidase [Arabidopsis thaliana], encoded by NSH1 (At2g36310); located in cytosol
   enzyme: inosine nucleosidase [Escherichia coli], encoded by rihC (b0030); located in cytosol
   enzyme: inosine nucleosidase, gene not recorded (protein purine nucleosidase)
7. hypoxanthine + NAD+ + H2O => xanthine + NADH + H+ (EC 1.17.1.4; RXN-7682)
   enzyme: hypoxanthine dehydrogenase [Homo sapiens], encoded by XDH (P47989), XDH
   enzyme: hypoxanthine hydroxylase, gene not recorded (protein purine hydroxylase α subunit + purine hydroxylase β subunit + purine hydroxylase γ subunit + purine hydroxylase δ subunit); cofactors: a [2Fe-2S] iron-sulfur cluster, FAD, MoO2-molybdopterin cofactor
   enzyme: hypoxanthine hydroxylase [Escherichia coli], encoded by xdhA (b2866) + xdhB (b2867) + xdhC (b2868)
   enzyme: hypoxanthine dehydrogenase [Arabidopsis thaliana], encoded by XDH1 (At4g34890); inhibited by allopurinol, potassium cyanide, p-hydroxymercuribenzoate
   enzyme: hypoxanthine dehydrogenase [Rattus norvegicus], encoded by Xdh (P22985); cofactors: a [2Fe-2S] iron-sulfur cluster, MoO2-molybdopterin cofactor, FAD
8. xanthine + NAD+ + H2O <=> urate + NADH + H+ (EC 1.17.1.4; RXN0-901)
   enzyme: xanthine dehydrogenase [Arabidopsis thaliana], encoded by XDH1 (At4g34890); inhibited by potassium cyanide, allopurinol, p-hydroxymercuribenzoate
   enzyme: xanthine dehydrogenase [Homo sapiens], encoded by XDH (P47989), XDH
   enzyme: xanthine:NAD+ oxidoreductase, gene not recorded (protein xanthine dehydrogenase subunit); cofactors: Se0, FAD, MoO2-molybdopterin cofactor, Fe3+
   enzyme: xanthine dehydrogenase [Rattus norvegicus], encoded by Xdh (P22985); cofactors: a [2Fe-2S] iron-sulfur cluster, MoO2-molybdopterin cofactor, FAD
   enzyme: xanthine dehydrogenase, gene not recorded; cofactors: FMN, Mo2+
   enzyme: xanthine dehydrogenase [Mus musculus], encoded by Xdh (Q00519)
   enzyme: xanthine dehydrogenase, gene not recorded (protein xanthine dehydrogenase α subunit + xanthine dehydrogenase β subunit + xanthine dehydrogenase γ subunit); cofactors: Se0, FAD, an iron-sulfur cluster, MoO2-molybdopterin cofactor; inhibited by hydrogen cyanide
   enzyme: xanthine dehydrogenase, gene not recorded
   enzyme: xanthine:NAD+ oxidoreductase [Escherichia coli], encoded by xdhA (b2866) + xdhB (b2867) + xdhC (b2868); cofactors: cytidylyl molybdenum cofactor
   follows step 4

Genes (18): AMPD2, IMPDH1, guaB, IMPDH2, IMPDH, NT5E, NT5C2, rihC, NSH1, yrfG, phoA, ISN1, XDH, xdhA, xdhB, xdhC, XDH1, Xdh

Identifier: PWY-6596
Synonyms: purine nucleotide catabolism
Pathway class: Adenosine Nucleotide Degradation
Part of: purine nucleotides degradation I (plants)
Expected taxonomic range: Embryophyta
